Genetic Polymorphisms in Base Excision Repair (BER) and Nucleotide Excision Repair (NER) Pathways as Potential Biomarkers for Gynecological Cancers: A Comprehensive Literature Review
Genetic Polymorphisms in Base Excision Repair (BER) and Nucleotide Excision Repair (NER) Pathways as Potential Biomarkers for Gynecological Cancers: A Comprehensive Literature Review. Magdalena Szatkowska, et al. Cancers (Basel). 2025 Jul;17(13). PMC12249323, F4

The diagram illustrates the biochemical pathways leading to the induction of gene expression encoding DNMT1, DNMT3A, and DNMT3B proteins (read main text)

Text mining of the figure suggests these Homo sapiens genes: STAT3, DNMT3B, DNMT1, DNMT3A
